Sugar and lipid metabolic pathways affected by oxygen availability
Cellular adaptation to hypoxia through HIFs and beyond. Pearl Lee, et al. Nat Rev Mol Cell Biol. ;21(5):268-283. PMC7222024, F4

The figure highlights the upregulated (green) and downregulated (red) metabolic pathways under hypoxia. Hypoxic cells increase the uptake and utilization of glucose via glycolysis to obtain energy, while reducing their metabolism in mitochondria (). This leads to the generation of large amounts of lactate, which is secreted and can support metabolism of neighbouring cells. As a protective mechanism, glucose is also diverted towards the serine synthesis pathway to overcome the loss of cellular antioxidant capacity when pentose phosphate pathway activity is decreased. Hypoxia also promotes glycogenesis, which could provide a mechanism of energy storage to survive prolonged stress. Under hypoxic inhibition of the tricarboxylic acid (TCA) cycle, generation of anabolic metabolites, such as acetyl-CoA, which is key for the synthesis of fatty acids, is largely supported by the increased uptake and metabolism of glutamine. Concomitantly, catabolism of fatty acids via β-oxidation is suppressed, while the uptake of lipids from the exterior increased. Lipid desaturation, allowing generation of unsaturated fatty acids is inhibited in hypoxia (owing to the requirement for oxygen by stearoyl-CoA desaturase). To counteract potential lipotoxicity associated with the accumulation of saturated lipids and disruption of membrane structure and integrity, cells increase the uptake of unsaturated lipids from the environment and increase the formation of lipid droplets, which can act as buffers for saturated lipid species. ADP, adenosine diphosphate; ATP, adenosine triphosphate; CD36, cluster of differentiation 36; CPT-1, carnitine palmitoyltransferase 1; ETC, electron transport chain; GLUT-1, glucose transporter 1; LDLR, low density lipoprotein receptor; MCT4, monocarboxylate transporter 4; MPC, mitochondrial pyruvate carrier; SCARB-1, scavenger receptor B1; SLC1A5, solute carrier family 1 (neutral amino acid transporter) member 5.

Candidate Homo sapiens genes, from OCR of the figure and alias matching: LDLR, SCARB1, CD36, SLC1A5
